EC 3.2.1.169: protein O-GlcNAcase

Other names: glycoside hydrolase O-GlcNAcase; OGA; O-GlcNAcase; O-GlcNAc hydrolase
Class: Hydrolases (EC 3.-.-.-) > Glycosylases (EC 3.2.-.-) > Glycosidases, i.e. enzymes hydrolyzing O- and S-glycosyl compounds (EC 3.2.1.-)
Reaction catalysed:
- 3-O-(N-acetyl-beta-D-glucosaminyl)-L-seryl-[protein] + H2O = N-acetyl-D-glucosamine + L-seryl-[protein]
- 3-O-(N-acetyl-beta-D-glucosaminyl)-L-threonyl-[protein] + H2O = L-threonyl-[protein] + N-acetyl-D-glucosamine
Rhea reactions: 3-O-(N-acetyl-beta-D-glucosaminyl)-L-seryl-[protein] + H2O = N-acetyl-D-glucosamine + L-seryl-[protein] (RHEA:48876); 3-O-(N-acetyl-beta-D-glucosaminyl)-L-threonyl-[protein] + H2O = L-threonyl-[protein] + N-acetyl-D-glucosamine (RHEA:48892)
Comments:
- Within higher eukaryotes post-translational modification of protein serines/threonines with N-acetylglucosamine (O-GlcNAc) is dynamic, inducible and abundant, regulating many cellular processes by interfering with protein phosphorylation.
- EC 2.4.1.155 transfers GlcNAc onto substrate proteins and EC 3.2.1.169 cleaves GlcNAc from the modified proteins.

Swiss-Prot proteins (7 in 7 organisms):
- Bacteroides thetaiotaomicron (strain ATCC 29148 / DSM 2079 / JCM 5827 / CCUG 10774 / NCTC 10582 / VPI-5482 / E50): BT_4395 (Q89ZI2)
- Clostridium perfringens (strain 13 / Type A): nagJ (Q8XL08)
- Clostridium perfringens (strain ATCC 13124 / DSM 756 / JCM 1290 / NCIMB 6125 / NCTC 8237 / Type A): nagJ (Q0TR53)
- Homo sapiens (Human): OGA (O60502)
- Mus musculus (Mouse): Oga (Q9EQQ9)
- Oceanicola granulosus (strain ATCC BAA-861 / DSM 15982 / KCTC 12143 / HTCC2516): OG2516_04129 (Q2CEE3)
- Rattus norvegicus (Rat): Oga (Q8VIJ5)
